Caption: Biomolecules covered in this work.
Paper: UHPLC-ESI-MS/MS Quantification of Relevant Substrates and Metabolites of the Kynurenine Pathway Present in Serum and Peritoneal Fluid from Gastric Cancer Patients—Method Development and Validation. Ilona Sadok, et al. Int J Mol Sci. 2021 Jul;22(13):6972. PMC8269001, F1
Pathway figure: UHPLC-ESI-MS/MS Quantification of Relevant Substrates and Metabolites of the Kynurenine Pathway Present in Serum and Peritoneal Fluid from Gastric Cancer Patients—Method Development and Validation
